Etnk1, ethanolamine kinase 1 (Mus musculus)
===========================================

Lipid-related gene in the LIPID MAPS Proteome Database (LMP001708). Gene ID 75320. UniProt Q9D4V0.

Synonyms: 1110061E11Rik; 4930555L11Rik; AI195356; AI841245; C80956; D6Ertd3e; EKI1
Alternate names: ethanolamine kinase 1; EKI 1
Map Location: 6 G3 6 75.41 cM
EC Number: 2.7.1.82
Catalytic Activity: ATP + ethanolamine = ADP + O- phosphoethanolamine.
Function: Highly specific for ethanolamine phosphorylation. May be a rate-controlling step in phosphatidylathanolamine biosynthesis (By similarity). {ECO:0000250}.
Pathway: Phospholipid metabolism; phosphatidylethanolamine biosynthesis; phosphatidylethanolamine from ethanolamine: step 1/3.
Similarity: Belongs to the choline/ethanolamine kinase family. {ECO:0000305}.
Subcellular Location: Cytoplasm {ECO:0000250}.
KEGG pathways: Glycerophospholipid metabolism
Reactome pathways: Synthesis of PE
GO function: ATP binding (IEA); ethanolamine kinase activity (IEA)
GO process: phosphatidylethanolamine biosynthetic process (IEA)
GO component: cytoplasm (IEA)
Domains: Protein kinase-like domain